MNXR169253: reaction in the MetaNetX namespace

Reaction: (5S)-hydroperoxy-(6E,8Z,11Z,14Z)-eicosatetraenoate (MNXM730648) = 5-oxo-(6E,8Z,11Z,14Z)-eicosatetraenoate (MNXM741577) + H2O (WATER)
Mass and charge balanced.
Compounds:
- (5S)-hydroperoxy-(6E,8Z,11Z,14Z)-eicosatetraenoate (MNXM730648; chebi:57450), C20H31O4, charge -1, SMILES CCCCC/C=C\C/C=C\C/C=C\C=C\[C@H](CCCC(=O)[O-])OO
- 5-oxo-(6E,8Z,11Z,14Z)-eicosatetraenoate (MNXM741577; chebi:65342), C20H29O3, charge -1, SMILES CCCCC/C=C\C/C=C\C/C=C\C=C\C(=O)CCCC(=O)[O-]
- H2O (WATER; mnx:WATER), H2O, charge 0, SMILES [H]O[H]

The same reaction in each source database:
- Rhea 48632: (5S)-hydroperoxy-(6E,8Z,11Z,14Z)-eicosatetraenoate = 5-oxo-(6E,8Z,11Z,14Z)-eicosatetraenoate + H2O
